phosphatidylethanolamine (18:2(9Z,12Z)/18:3(5Z,9Z,12Z)) (cpd30481) in ModelSEED biochemistry

Formed in:
- H2O [inside] + ATP [inside] + phosphatidylethanolamine (18:2(9Z,12Z)/18:3(5Z,9Z,12Z)) [inside] => ADP [inside] + Phosphate [inside] + H+ [inside] + phosphatidylethanolamine (18:2(9Z,12Z)/18:3(5Z,9Z,12Z)) [outside] (rxn34441)
- 2 NADH + O2 + 2 H+ + phosphatidylethanolamine (18:1(9Z)/18:3(5Z,9Z,12Z)) <=> 2 H2O + 2 NAD + phosphatidylethanolamine (18:2(9Z,12Z)/18:3(5Z,9Z,12Z)) (rxn35020)
- 1-Acyl-sn-glycero-3-phosphoethanolamine (18:2(9Z,12Z)) + pinolenyl-coa <=> CoA + phosphatidylethanolamine (18:2(9Z,12Z)/18:3(5Z,9Z,12Z)) (rxn35154)
Consumed in:
- H2O + phosphatidylethanolamine (18:2(9Z,12Z)/18:3(5Z,9Z,12Z)) <=> H+ + 1-Acyl-sn-glycero-3-phosphoethanolamine (18:2(9Z,12Z)) + pinolenic acid (18:3(5Z,9Z,12Z)) (rxn35195)
- H2O + phosphatidylethanolamine (18:2(9Z,12Z)/18:3(5Z,9Z,12Z)) <=> H+ + Aminoethanol + 1-(9Z,12Z)-octadecadienoyl,2-(5Z,9Z,12Z)-octadecatrienoyl-sn-glycerol 3-phosphate (rxn35208)